Relations of Homo sapiens TUBB4AP1 in Comparative Toxicogenomics Database, through Pathway Commons

TUBB4AP1 is affected by aristolochic acid A [PMID 33212167].